Protein complexes predicted from mass spectrometry experiments, hu.MAP 3.0, confidence level 6 of 6 (1 is the highest)
Organism: Homo sapiens

Complex 14565.1: TRIO, DCTPP1, ADA2
Complex 14566.1: CLU, GPAM, TENM3
Complex 14567.1: IL1A, SMARCA1, MAGEA3, MAGEA6, OMP, BPTF, BACC1, HMGXB4
Complex 14568.1: ADGRB1, NUDT22
Complex 14569.1: NUDT21, JPH3, KHSRP, FUBP1, FUBP3
Complex 14570.1: KCNG4, KCNB2, KCNS3
Complex 14571.1: STAB2, AGMAT, YIPF1
Complex 14572.1: CARD16, ARSH, HERC4, FDXACB1
Complex 14573.1: ZSCAN12, LORICRIN, CASP14, LGALSL, AMTN, SLCO6A1
Complex 14574.1: ASTN2, UQCRH, ERBB3, HDAC10
Complex 14575.1: CCS, LIN7A, CASK, MPDZ, TEAD1, NF2, YAP1, DLG4, APBA1, DLG1, MPP3, SNTB2, MPP2, TEAD4, TEAD2, KIF26B, AMOT, MPP7, PXDC1, ABLIM2, HAGHL, AMOTL1, PALS1, PATJ, ARHGEF26, CRB3, WWTR1, LIN7B, LIN7C, PALS2, AMOTL2
Complex 14576.1: RAB15, TSEN15, BTBD7
Complex 14577.1: FCHO1, GNA15, UBE2Q1, DMXL2, EGLN2, TEP1, C1QTNF6, C1QTNF2, WDCP
Complex 14578.1: NUMB, UNC5CL, KIAA1958, BICD2, RPRM
Complex 14579.1: STK10, C8orf76, ZCWPW1, SLK, ZIM2
Complex 14580.1: COX7A2L, OPLAH, UQCRQ, LAT, MT-CYB, COX6C, COX5B, COX6A1, UNG, COX4I1, COX7A2, ATP1B2, COX6B1, UQCRB, COX5A, UQCRC1, UQCRFS1, LYRM7, TMEM220, CASD1, PTGES2, GPR34, CPQ
Complex 14581.1: PIAS1, TRIM35
Complex 14582.1: CHCHD2P9, CLEC3A, BHLHE23
Complex 14583.1: HMX2, SAMD7, SPRYD4, SAMD11
Complex 14584.1: PLAC8L1, KLHL33, TUBAL3, PEX7, PPP6C, TXNDC9, PDCD5, PFDN6, PFDN1, TCP1, TUBG1, CCT6A, CCT5, CCT3, CCT8, CCT4, FBXW4, VBP1, TUBA1B, IGBP1, CCT2, CSTF1, PRKG2, PDCL, CDK10, DCAF4L1, TTLL9, KRTAP13-3, DCAF12, FBXW9, RFWD3, TUBA3E, WDR86, MARCHF9, Q8IV35, KLHDC8B, KLHDC8A, FBXW8, TCP11L2, LFNG, NEDD1, DDB2, CCT6B, RREB1, DCAF5, DNAAF10, PFDN5, CCT7, FYCO1, HGH1, MLST8, MTFR1L, PDCL3, Q9HBA9, RC3H2, PFDN4, SEC31B, DCAF13, DTL, PFDN2, TUBD1
Complex 14585.1: CYP3A4, CYP3A5, CYP3A43
Complex 14586.1: XRCC2, PCF11, GADD45A, ARL4C, PHLDA2, TSEN54, TSEN2, TSEN15, CLP1, TSEN34, GREB1L, BTBD7, AMMECR1
Complex 14587.1: SMAD9, FZD6, GAS7, ZFYVE9, ACO1, SMAD3, SMAD2, SMAD1, SEMA4A, LEMD3
Complex 14588.1: TSPAN6, EVA1C, SNX12
Complex 14589.1: HEXB, POFUT1, NENF
Complex 14590.1: BST1, OR14J1
Complex 14591.1: DNAJC19, SLC25A21, SLC25A23
Complex 14592.1: DCST1, KCNT2, PCDHB6, PCDHB12
Complex 14593.1: RABEP1, TSNAXIP1, CCDC186
Complex 14594.1: ACACB, UBE2D1, ACACA, TSSK4, SAMD3, OR52H1, THRSP, MID1IP1
Complex 14595.1: TFG, SPINK5
Complex 14596.1: CYB5B, CELF3, CELF5, FUBP3
Complex 14597.1: TNNI3, CD33, TNNC1, C22orf39, MYO3A, MYO3B
Complex 14598.1: KRTAP13-3, TIPARP, PFDN2
Complex 14599.1: FASTKD4, FRRS1L
Complex 14600.1: CENPS, FAAP24, CFAP68
Complex 14601.1: OTUD7B, OTUD7A, OTUD5
Complex 14602.1: CT45A10, BNC1, TRIM14, PPP4R3B, TCHHL1, PPP4R3A, PPP4R4, PLA2G2E
Complex 14603.1: RTL8C, RAB39A, SV2A
Complex 14604.1: TCL1A, DNMT3B, PCDHA7, PCDHA6, PCDHA4, PCDHA12, PCDHGA10, PCDHA8, PCDHA3, PCDHA2, PCDHA13, PCDHA11, PCDHA10, PCDHA1, DNMT3A
